Organism: Schizosaccharomyces pombe
Source: Gene Ontology annotations (PomBase)

Activated targets (1):
- nak1 (SPBC17F3.02), PAK-like kinase Nak1: target of protein serine/threonine kinase activator activity, experiment, PMID 16096637

Protein: pmo25
Regulator gene: SPAC1834.06c, mo25 family protein Pmo25
